Ortholog: odorant-binding protein 2
KEGG ortholog K25352
Symbol: OBP2

[Functional classification]
- KEGG Orthology (KO) > Not Included in Pathway or Brite > Unclassified: signaling and cellular processes > Signaling proteins

[Genes in model organisms]
- Homo sapiens (human): OBP2B, OBP2A
- Mus musculus (house mouse): Obp2a, Obp2b
- Rattus norvegicus (rat): Obp2b, Prknl1, Obp2a

[Cross-references]
- GO: 0005549

[References]
- Lacazette E et al. A novel human odorant-binding protein gene family resulting from genomic duplicons at 9q34: differential expression in the oral and genital spheres. Hum Mol Genet 9:289-301 (2000) PMID:10607840
